Pathway figure: Recent Advances in the Development of Non-PIKKs Targeting Small Molecule Inhibitors of DNA Double-Strand Break Repair
Paper: Recent Advances in the Development of Non-PIKKs Targeting Small Molecule Inhibitors of DNA Double-Strand Break Repair. Jeremy M. Kelm, et al. Front Oncol. 2022;12:850883. PMC9020266, F1
Possible Homo sapiens genes, matched automatically to the figure's text: PNKP, XRCC4, PAXX, RAD52, ATM, BRCA1, BRCA2, PALB2, BLM, RAD51

Caption: The two major pathways of DNA double-strand break repair: During NHEJ, the DNA double strand sites are initially recognized by heterodimeric Ku70/80. This is followed by recruitment of DNA-PKcs and Artemis, DNA end processing by Artemis, polymerase λ and μ, TDP and PNKP and finally ligation of DSB breaks by Ligase IV/XRCC4/XLF complex for completion of the repair pathway. The other accessory proteins like APLF, PAXX and XLF also participate in the repair functions. During HDR/HR, DSBs are recognized and resected by the MRN complex to generate a 3’ overhang. BRCA2/RAD51, along with other RAD51 paralogs, binds to the RPA coated ssDNA tails after which RAD51 replaces RPA in a BRCA1-and BRCA2-dependent process, forming a presynaptic filament. Upon strand invasion, D-loop formation and DNA repair synthesis can be resolved through Holliday junction, after which distinct independent pathways can operate to complete the HDR repair pathway. NHEJ is available throughout interphase while HDR is restricted to S/G2 phases of the cell cycle.
